# MED8 regulon

Organism: Saccharomyces cerevisiae S288C
Source: Gene Ontology annotations (SGD)

Repressed targets (1):
- RGT1 (S000001521), Rgt1p: target of transcription corepressor activity, physical interaction, PMID 16528100

Regulator gene: S000000397, RNA polymerase II mediator complex subunit MED8
